estradiol-17 beta-3-methyl ether
Homo sapiens, Comparative Toxicogenomics Database, MeSH C025004

Estradiol-17 beta-3-methyl ether binds to protein:
- CYP3A4 (PMID 9047321)

Interactions in context:
- CYP2C19 protein results in decreased methylation of estradiol-17 beta-3-methyl ether (PMID 9714305)
